Phosphoribosylaminoimidazole carboxylase ATPase subunit (purK, b0522, UniProt P09029); also called AIR carboxylase, AIRC

Organism: Escherichia coli K-12 MG1655
EC: 6.3.4.18
General function: Involved in phosphoribosylaminoimidazole carboxylase activity
Specific function: Possesses an ATPase activity that is dependent on the presence of AIR (aminoimidazole ribonucleotide). The association of purK and purE produces an enzyme complex capable of converting AIR to CAIR efficiently under physiological condition

Pathways
purine nucleotides de novo biosynthesis (PW000910); purine nucleotides de novo biosynthesis 1435709748 (PW000960); purine nucleotides de novo biosynthesis 2 (PW002033)

Reactions
5-Aminoimidazole ribonucleotide + Hydrogen carbonate + Adenosine triphosphate => N5-Carboxyaminoimidazole ribonucleotide + Adenosine diphosphate + Phosphate + 2 Hydrogen ion + ADP

Metabolites
5-Aminoimidazole ribonucleotide; 5-carboxyamino-1-(5-phospho-D-ribosyl)imidazole; 5-Phosphoribosyl-5-carboxyaminoimidazole; Adenosine triphosphate; ADP; Carbonic acid; Hydrogen carbonate; Hydrogen ion; Inorganic phosphate; N5-Carboxyaminoimidazole ribonucleotide; Phosphate

Gene Ontology
Function: adenyl nucleotide binding; adenyl ribonucleotide binding; ATP binding; binding; carbon-carbon lyase activity; carboxy-lyase activity; catalytic activity; lyase activity; nucleoside binding; phosphoribosylaminoimidazole carboxylase activity; purine nucleoside binding
Process: 'de novo' IMP biosynthetic process; cellular nitrogen compound metabolic process; IMP biosynthetic process; metabolic process; nitrogen compound metabolic process; nucleobase, nucleoside and nucleotide metabolic process; nucleobase, nucleoside, nucleotide and nucleic acid metabolic process; nucleoside phosphate metabolic process; nucleotide metabolic process; purine nucleoside monophosphate biosynthetic process; purine nucleotide biosynthetic process; purine nucleotide metabolic process; purine ribonucleoside monophosphate biosynthetic process

References
PMID 9278503, PMID 16738553, PMID 1534690, PMID 10569930, PMID 2464576, PMID 2644189